Low-affinity methionine permease (MUP3, YHL036W, UniProt P38734)

Organism: Saccharomyces cerevisiae S288C
Location: Membrane; Multi-pass membrane protein (Potential)
General function: Involved in transport
Specific function: Very low affinity permease for methionine

Metabolites:
L-Methionine; hydron

Gene Ontology:
Component: cell part; membrane
Function: transporter activity; transmembrane transporter activity; active transmembrane transporter activity; amine transmembrane transporter activity; amino acid transmembrane transporter activity
Process: amino acid transport; transmembrane transport; establishment of localization; transport; amine transport

References:
PMID 8091229, PMID 8893857, PMID 16847258